Carmustine
Bos taurus, Comparative Toxicogenomics Database, MeSH D002330

Carmustine results in decreased phosphorylation of protein:
- AKT1, NOS3 (PMID 17431186)

Carmustine results in decreased activity of protein:
- GLRX (PMID 17431186)
- GSR (PMID 2373173)

Interactions in context:
- [Carmustine results in decreased activity of GSR protein] promotes the reaction [Diamide affects the abundance of Calcium] (PMID 21148766)
